Drug: Eletriptan (INN)
KEGG drug D07887

## Properties
Formula: C22H26N2O2S
Exact mass: 382.1715
Mol weight: 382.52

## Efficacy
Antimigraine, Vasoconstrictor, Serotonin receptor agonist

## Targets
HTR1B
HTR1D

## Pathways of the targets
Neuroactive ligand-receptor interaction (hsa04080)
Serotonergic synapse (hsa04726)

## Metabolism
Enzyme: CYP3A4

## Class
Analgesic
DG01484  5-HT1B-receptor agonist
DG01485  5-HT1D-receptor agonist
DG01518  5-HT1B/1D-receptor agonist
DG01943  Triptan
Metabolizing enzyme substrate
DG01633  CYP3A/CYP3A4 substrate
DG02913  CYP3A4 substrate

## Classification
Anatomical Therapeutic Chemical (ATC) classification > N NERVOUS SYSTEM > N02 ANALGESICS > N02C ANTIMIGRAINE PREPARATIONS > N02CC Selective serotonin (5HT1) agonists > N02CC06 Eletriptan
Drug groups > Analgesic > DG01484  5-HT1B-receptor agonist > DG00840  Eletriptan
Drug groups > Analgesic > DG01485  5-HT1D-receptor agonist > DG00840  Eletriptan
Drug groups > Analgesic > DG01518  5-HT1B/1D-receptor agonist > DG00840  Eletriptan
Drug groups > Analgesic > DG01943  Triptan > DG00840  Eletriptan
Drug groups > Metabolizing enzyme substrate > DG01633  CYP3A/CYP3A4 substrate > DG02913  CYP3A4 substrate > DG00840  Eletriptan
Target-based classification of drugs > G Protein-coupled receptors > Rhodopsin family > Serotonin > HTR1B
Target-based classification of drugs > G Protein-coupled receptors > Rhodopsin family > Serotonin > HTR1D
Drug metabolizing enzymes and transporters [br08309.html] > Drug metabolizing enzymes

## Comment
Sumatriptan derivative
ATC code: N02CC06
Chemical structure group: DG00840
Product (DG00840): D01973<JP/US>

## Cross-references
CAS: 143322-58-1
PubChem: 96024583
LigandBox: D07887
